Isoxazoles
Mus musculus, Comparative Toxicogenomics Database, MeSH D007555

Isoxazoles analog results in decreased activity of protein:
- Tgm2 (PMID 15850984)
